1-deoxy-D-xylulose 5-phosphate biosynthesis in Escherichia coli (strain UTI89 / UPEC)

Class: Metabolic intermediate biosynthesis

Sub-pathway: 1-deoxy-D-xylulose 5-phosphate from D-glyceraldehyde 3-phosphate and pyruvate
Step 1 of 1: 1-deoxy-D-xylulose-5-phosphate synthase, gene dxs (UTI89_C0443), UniProt Q1RFC0, EC 2.2.1.7
  D-glyceraldehyde 3-phosphate + pyruvate + H(+) = 1-deoxy-D-xylulose 5-phosphate + CO2 [RHEA:12605]
  Cofactors: Mg(2+), thiamine diphosphate
  Evidence for the pathway: by sequence model
